diglycolic acid
Rattus norvegicus, Comparative Toxicogenomics Database, MeSH C571256

Diglycolic acid results in increased expression of mRNA:
- Abcc3, Gadd45a, Hmox1 (PMID 29890265)
